Reaction: H+ + NADPH + 16-Ketoestrone <-> NADP+ + 3,17alpha-Dihydroxy-1,3,5(10)-estratriene-16-one (SABIO-RK)

Mus musculus: 3(or 17)alpha-hydroxysteroid dehydrogenase (EC 1.1.1.209), Akr1c21 (Q91WR5). Source: Characterization of two isoforms of mouse 3(17)alpha-hydroxysteroid dehydrogenases of the aldo-keto reductase family (PMID 15577209).
  - H+ + NADPH + 16-Ketoestrone => NADP+ + 3,17alpha-Dihydroxy-1,3,5(10)-estratriene-16-one; tissue kidney; rate law Michaelis-Menten; recombinant; pH 7, 25 °C; kcat 0.5 s^-1, Km(16-Ketoestrone) 8e-07 M, concentration(NADPH) 0.0001 M, kcat/Km(16-Ketoestrone) 6.167e+05 M^-1 s^-1
  - NADPH + H+ + 16-Ketoestrone => 3,17alpha-Dihydroxy-1,3,5(10)-estratriene-16-one + NADP+; tissue kidney; rate law Michaelis-Menten; recombinant; pH 7, 25 °C; concentration(NADPH) 0.0001 M, Km(16-Ketoestrone) 8e-07 M, kcat/Km(16-Ketoestrone) 7.333e+05 M^-1 s^-1, kcat 0.5833 s^-1